Organism: Rattus norvegicus (Rat)

Member: Deoxyhypusine synthase, gene Dhps, UniProt Q6AY53, EC 2.5.1.46
  [eIF5A protein]-L-lysine + spermidine = [eIF5A protein]-deoxyhypusine + propane-1,3-diamine [RHEA:33299]
  Cofactors: NAD(+)
Member: Deoxyhypusine hydroxylase, gene Dohh, UniProt Q5PPJ4, EC 1.14.99.29
  [eIF5A protein]-deoxyhypusine + AH2 + O2 = [eIF5A protein]-hypusine + A + H2O [RHEA:14101]
  Cofactors: Fe(2+)
  Function: Catalyzes the hydroxylation of the N(6)-(4-aminobutyl)-L-lysine intermediate produced by deoxyhypusine synthase/DHPS on a critical lysine of the eukaryotic translation initiation factor 5A/eIF-5A. This is the second step of the post-translational modification of that lysine into an unusual amino acid residue named hypusine. Hypusination is unique to mature eIF-5A factor and is essential for its function.
  Evidence for the pathway: by similarity

Pathway: eIF5A hypusination (protein modification) in Rattus norvegicus (Rat).
